# NarP regulon

Organism: Aeromonas salmonicida subsp. salmonicida A449
Source: RegPrecise 3
Regulator type: Transcription factor
Regulation mode: activator (repressor)
Size: 49 genes in 15 operons
Method: comparative genomics reconstruction; positions are relative to the first gene's start codon

Regulated operons:
- torY-torZ. Sites: TACCTCTCTCTAGCTA at -56 (score 4.1); TACTACTATATTGGTA at -42 (score 4.4). Genes: torY (ASA_0266): Biotin sulfoxide reductase, cytochrome c-type; torZ (ASA_0265): Biotin sulfoxide reductase.
- focA-pflB. Site: TACCCCTAAGGGGATT at -286 (score 4.4). Genes: focA (ASA_2351): Formate transporter, FNT family; pflB (ASA_2352): Pyruvate formate-lyase (EC 2.3.1.54).
- napF2. Site: TAACCCCTAATAGGTA at -22 (score 4.6). Genes: napF2 (ASA_4147): Periplasmic nitrate reductase, ferredoxin-type protein NapF.
- pckA. Site: TACCACCTAAGTGATA at -66 (score 4.7). Genes: pckA (ASA_3771): Phosphoenolpyruvate carboxykinase (EC 4.1.1.49).
- nirB-ASA_0195-nirD-nirC-cysG. Sites: TACCTATTTATGTATA at -148 (score 4.4); TACCCCTGAGGAGATA at -113 (score 4.6). Genes: nirB (ASA_0196): Nitrite reductase large subunit (EC 1.7.1.4); ASA_0195: Hypothetical protein; nirD (ASA_0194): Nitrite reductase small subunit (EC 1.7.1.4); nirC (ASA_0193): Nitrite transporter, FNT family; cysG (ASA_0192): Siroheme synthase / Precorrin-2 oxidase (EC 1.3.1.76) / Sirohydrochlorin ferrochelatase (EC 4.99.1.4) / Uroporphyrinogen-III methyltransferase (EC 2.1.1.107).
- nrfA-nrfB-nrfC-nrfD-nrfE-nrfF-nrfG. Site: TACCCATTTGGTAATA at -159 (score 4.5). Genes: nrfA (ASA_2321): Nitrite reductase, cytochrome c(552); nrfB (ASA_2322): Cytochrome c-type protein NrfB precursor; nrfC (ASA_2323): Nitrite reductase, Fe-S center subunit; nrfD (ASA_2324): Nitrite reductase, NrfD component; nrfE (ASA_2325): Nitrite reductase, cytochrome c-type heme lyase subunit nrfE; nrfF (ASA_2326): Putative thiol:disulfide oxidoreductase, nitrite reductase complex assembly; nrfG (ASA_2327): Nitrite reductase, cytochrome c-type heme lyase subunit nrfG.
- nhaP. Site: TACTCATAAATAGGTA at -101 (score 4.4). Genes: nhaP (ASA_3913): Predicted Na+/H+ antiporter.
- napF-napD-napA-napG-napH-napB-napC. Site: TATCTCCCTGGTGGTA at -82 (score 4.2). Genes: napF (ASA_2773): Periplasmic nitrate reductase, ferredoxin-type protein NapF; napD (ASA_2772): Periplasmic nitrate reductase component NapD; napA (ASA_2771): Periplasmic nitrate reductase precursor (EC 1.7.99.4); napG (ASA_2770): Periplasmic nitrate reductase, ferredoxin-type protein NapG; napH (ASA_2769): Periplasmic nitrate reductase, polyferredoxin NapH; napB (ASA_2768): Nitrate reductase cytochrome c550-type subunit; napC (ASA_2767): Cytochrome c-type protein NapC.
- adhB. Site: TACCACTTAATGGCTA at -33 (score 4.8). Genes: adhB (ASA_2902): Alcohol dehydrogenase, iron-containing (EC 1.1.1.1).
- dcuB. Site: TAACCCTTTAGGGCTA at -89 (score 4.7). Genes: dcuB (ASA_2882): C4-dicarboxylate transporter.
- dcuC. Site: TACCCCTTATTAGATA at -122 (score 4.9). Genes: dcuC (ASA_2368): C4-dicarboxylate transporter.
- nqrA-nqrB-nqrC-nqrD-nqrE-nqrF. Site: TACCCATTTTGGGGTA at -296 (score 4.8). Genes: nqrA (ASA_3199): Na(+)-translocating NADH-quinone reductase, subunit A (EC 1.6.5.-); nqrB (ASA_3198): Na(+)-translocating NADH-quinone reductase, subunit B (EC 1.6.5.-); nqrC (ASA_3197): Na(+)-translocating NADH-quinone reductase, subunit C (EC 1.6.5.-); nqrD (ASA_3196): Na(+)-translocating NADH-quinone reductase, subunit D (EC 1.6.5.-); nqrE (ASA_3195): Na(+)-translocating NADH-quinone reductase, subunit E (EC 1.6.5.-); nqrF (ASA_3194): Na(+)-translocating NADH-quinone reductase, subunit F (EC 1.6.5.-).
- pdhR-aceE-aceF-lpdA. Site: TACCCCTTAAGTGGCA at -124 (score 4.8). Genes: pdhR (ASA_0418): Pyruvate utilization transcriptional regulator PdhR, GntR family; aceE (ASA_0419): Pyruvate dehydrogenase E1 component (EC 1.2.4.1); aceF (ASA_0420): Dihydrolipoamide acetyltransferase component of pyruvate dehydrogenase complex (EC 2.3.1.12); lpdA (ASA_0421): Dihydrolipoamide dehydrogenase of pyruvate dehydrogenase complex (EC 1.8.1.4).
- hybO-hybA-hybB-hybC-hybD-hybE. Site: TACCCCCTTGTGGATA at -206 (score 4.8). Genes: hybO (ASA_1788): Hydrogenase II, small subunit (EC 1.12.99.6); hybA (ASA_1789): Hydrogenase II, FeS ferredoxin-type component (EC 1.12.99.6); hybB (ASA_1790): Hydrogenase II, cytochrome b type component (EC 1.12.99.6); hybC (ASA_1791): Hydrogenase II, large subunit (EC 1.12.99.6); hybD (ASA_1792): Hydrogenase II, predicted maturation peptidase (EC 1.12.99.6); hybE (ASA_1793): Hydrogenase II, maturation chaperone (EC 1.12.99.6).
- frdA-frdB-frdC-frdD. Sites: TAATTCTTATTAAATA at -315 (score 4); TATCCCTAAGGAGGCA at -19 (score 4.3). Genes: frdA (ASA_1105): Fumarate reductase subunit A (EC 1.3.5.4); frdB (ASA_1104): Fumarate reductase subunit B (EC 1.3.5.4); frdC (ASA_1103): Fumarate reductase subunit C (EC 1.3.5.4); frdD (ASA_1102): Fumarate reductase subunit D (EC 1.3.5.4).

Biological process: Nitrate and nitrite respiration
Effector: Nitrite; Nitrate
Regulator family: LuxR
Regulator locus tag: ASA_2776
Regulog: NarP - Psychromonadaceae/Aeromonadales
